Possible Homo sapiens genes, matched automatically to the figure's text: NSF, STX5, SNAR-E

Caption: A-B. Interphase Golgi membrane fusion mediated by NSF (A) and p97/p37 (B). Vesicles or Golgi membranes are tethered by the p115/GM130 complex, which facilitates SNARE-mediated fusion. The SNARE complexes are disassociated by NSF or p97 by ATP hydrolysis to allow next round vesicle fusion.C-D. Ubiquitin-mediated post-mitotic Golgi fusion by NSF (C) and p97/p47 (D). During mitosis, GM130 phosphorylation interrupts its interaction with p115 and facilitates Golgi vesiculation. After mitosis, ubiquitination operates as a general mechanism for Golgi cisternae regrowth. In the NSF pathway (C), GATE-16, a ubiquitin-like protein, recruits NSF onto the membranes. NSF then catalyzes GATE-16 to form a complex with GS28 and inhibits GS28-syntaxin 5 interaction in an ATP-hydrolysis independent manner. GATE-16 is released from the membrane by an unknown mechanism to allow SNARE complex assembly and membrane fusion. In the p97/p47 pathway (D), HACE1 attaches ubiquitin onto unknown substrates on the Golgi membranes during mitosis; ubiquitination of these Golgi proteins may inhibit vesicle fusion. In late mitosis, the ubiquitin bound to a Golgi protein interacts with the UBA domain of p47 and recruits the p97/p47/VCIP135 complex onto Golgi vesicles. VCIP135 removes ubiquitin from Golgi proteins and allows p97/p47 to fuse the Golgi fragments into new cisternae. How p97/p47 regulates SNARE pairing and membrane fusion in this process is still unclear.E. Ubiquitin is not involved in post-mitotic Golgi fusion by p97/p37. During mitosis, p37 is phosphorylated and thus membrane fusion is inhibited. After mitosis, dephosphorylation of p37 allows membrane fusion similar to that in interphase (B). In this pathway, SNARE complex is disassembled by p97 ATP hydrolysis, while the p97/p37 complex is disassembled by VCIP135.
Paper: Cell cycle regulation of Golgi membrane dynamics. Danming Tang, et al. Trends Cell Biol. ;23(6):296-304. PMC3665639, F2
Pathway figure: Cell cycle regulation of Golgi membrane dynamics
